PDE10A (Homo sapiens): relations recorded in HumanCyc
Pathway Commons derived these pairs by rule from the database's reactions. Any PMIDs belong to those reactions, and may not test the pair.

PDE10A catalyses a step that follows the step catalysed by GUCY1A1 [PMID 1352257, 1356371, 7601467, 7761400, 7777544, 7954658 and 31 more]; GUCY1A2 [PMID 1352257, 1356371, 7601467, 7761400, 7777544, 7954658 and 31 more]; GUCY1B1 [PMID 1352257, 1356371, 7601467, 7761400, 7777544, 7954658 and 31 more]; GUCY1B2 [PMID 1352257, 1356371, 7601467, 7761400, 7777544, 7954658 and 31 more]; GUCY2C [PMID 1352257, 7601467, 7761400, 7777544, 7954658, 8786098 and 24 more]; GUCY2D [PMID 1352257, 1356371, 7601467, 7761400, 7777544, 7954658 and 31 more]; GUCY2F [PMID 1352257, 1356371, 7601467, 7761400, 7777544, 7954658 and 31 more]; NPR1 [PMID 1352257, 7601467, 7761400, 7777544, 7954658, 8786098 and 24 more]; NPR2.
PDE10A catalyses a step that precedes the step catalysed by GUK1 [PMID 8663313, 8786098, 8884271, 9210593, 9419816, 9624146 and 11 more]; NT5C2 [PMID 8450671, 8786098, 8884271, 9210593, 9419816, 9624146 and 21 more].
PDE10A controls consumption of 3',5'-cyclic GMP(1-) [PMID 8786098, 8884271, 9210593, 9419816, 9624146, 9716380 and 10 more].
PDE10A controls production of guanosine 5'-monophosphate(2-) [PMID 8557689, 8786098, 8884271, 9210593, 9419816, 9624146 and 12 more]; mononucleotide.